# Endosomal SNARE complex PEP12-VTI1-TLG1-YKT6
Organism: Saccharomyces cerevisiae S288C
Complex Portal accession: CPX-5422
Assembly: Heterotetramer

SNARE complex required for transport from the Golgi to endosomes. Mediates membrane fusion through the spontaneous assembly of four complementary SNARE (soluble N-ethylmaleimide-sensitive factor attachment protein receptors) motifs. SNAREs bind to each other in-trans, that is, with SNAREs anchored in each apposed tethered membrane. The assembly process leads to a tight connection between the linked membranes and initiates membrane fusion.

Properties: When interacting sets of SNAREs are combined, the SNARE motifs spontaneously associate to form elongated coiled coils of four intertwined, parallel alpha-helices (a SNAREpin), with each helix being provided by a different SNARE motif. The centre of the bundle contains 16 stacked layers of interacting side chains. These layers are largely hydrophobic, except for a central 0 layer that contains three highly conserved glutamine (Q) residues and one highly conserved arginine (R) residue. SNARE motifs are classified into Qa-, Qb-, Qc- and R-SNAREs and the hetero-oligomeric SNARE complexes that drive membrane fusion require that each parallel four-helix bundles is invariant and contains one each of the Qa-, Qb-, Qc- and R-SNAREs.

Gene Ontology: Golgi to endosome transport (GO:0006895); Golgi vesicle fusion to target membrane (GO:0048210); endosome membrane (GO:0010008); Golgi membrane (GO:0000139); intracellular protein transport (GO:0006886); SNARE complex (GO:0031201)

Components:
PEP12 (Syntaxin PEP12, UniProt P32854), 1 copy
YKT6 (Synaptobrevin homolog YKT6, UniProt P36015), 1 copy
TLG1 (t-SNARE affecting a late Golgi compartment protein 1, UniProt Q03322), 1 copy
VTI1 (t-SNARE VTI1, UniProt Q04338), 1 copy

Evidence: biological system reconstruction evidence based on inference from background scientific knowledge used in manual assertion (ECO:0005547)
References: PMID 20521906, PMID 24119662, PMID 12453154, PMID 16912714